MirhakkakSchaeuble2021 - a Candida albicans genome-scale metabolic model reconstruction (BioModels MODEL2110210002): Reactions with no subsystem (part 12 of 17)
Organism: Candida albicans
3082 reactions and 770 genes.

- glutathione + Aldophosphamide <-> H2O + 4-Glutathionyl cyclophosphamide in the cytosol. 4-glutathionyl cyclophosphamide hydrolase, encoded by URE2 [CAALFM_C204710CA] or GTT13 [CAALFM_C303580CA] or GTT12 [CAALFM_C303600CA] or GTT11 [CAALFM_C303720WA] or GTT1 [CAALFM_C305630WA] or GST2 [CAALFM_C402990CA] or GST1 [CAALFM_C406900WA] or GST3 [CAALFM_CR06460WA].
- glutathione + Benzo[a]pyrene-4,5-epoxide <-> 4,5-Dihydro-4-hydroxy-5-S-glutathionyl-benzo[a]pyrene in the cytosol. 4,5-dihydro-4-hydroxy-5-S-glutathionyl-benzo[a]pyrene glutathione-lyase (epoxide-forming), encoded by URE2 [CAALFM_C204710CA] or GTT13 [CAALFM_C303580CA] or GTT12 [CAALFM_C303600CA] or GTT11 [CAALFM_C303720WA] or GTT1 [CAALFM_C305630WA] or GST2 [CAALFM_C402990CA] or GST1 [CAALFM_C406900WA] or GST3 [CAALFM_CR06460WA].
- 3 H2O2 + 2 glutathione -> 4 H2O + oxygen + glutathione disulfide in the cytosol. R461ANIGERR00120, no gene assigned.
- ADP + phosphate + glutathionylspermidine -> ATP + glutathione + spermidine in the cytosol. gamma-L-Glutamyl-L-cysteinyl-glycine:spermidine ligase (ADP-forming), no gene assigned.
- H2O + trypanothione disulfide + 2'-Deoxyribonucleoside diphosphate <-> trypanothione + Ribonucleoside diphosphate in the cytosol. 2'-deoxyribonucleoside-diphosphate:trypanothione-disulfide 2'-oxidoreductase, encoded by RNR3 [CAALFM_CR05570CA] or RNR1 [CAALFM_C203160CA].
- trypanothione + L-dehydro-ascorbate -> L-ascorbate + trypanothione disulfide in the cytosol. rxn12048, no gene assigned.
- L-ascorbate <-> L-xylo-hex-3-ulono-1,4-lactone in the cytosol. rxn00449, no gene assigned.
- oxygen + L-gulono-1,4-lactone <-> H2O2 + L-xylo-hex-3-ulono-1,4-lactone in the cytosol. L-gulono-1,4-lactone:oxygen 2-oxidoreductase, no gene assigned.
- oxygen + L-gulono-1,4-lactone <-> H2O2 + L-ascorbate in the cytosol. L-gulono-1,4-lactone:oxygen 3-oxidoreductase, no gene assigned.
- L-ascorbate + 2 Ferricytochrome c -> 2 Ferrocytochrome c + L-dehydro-ascorbate in the cytosol. rxn07494, no gene assigned.
- H2O2 + 2 Ferrocytochrome c -> 2 H2O + 2 Ferricytochrome c in the cytosol. r0437YCM606R00017, encoded by CCP1 [CAALFM_C302480CA].
- NADPH + 2 Ferricytochrome c -> NADP(+) + 2 Ferrocytochrome c in the cytosol. R312ANIGER, encoded by NCP1 [CAALFM_C403180WA].
- oxygen + 4 Ferrocytochrome c -> 2 H2O + 4 Ferricytochrome c + 2 PO ratio in the cytosol. r0438YCM606R00081, encoded by COX9 [CAALFM_C205930WA] and CM_00070C and CM_00520W and COX1 [CM_00210W] and COX2 [CM_00030W] and COX4 [CAALFM_C201620WA] and COX6 [CAALFM_C203470CA] and COX8 [CAALFM_C205920CA] and COX7 [CAALFM_C302400CA].
- 2 Ferricytochrome c + ubiquinol -> 2 Ferrocytochrome c + Ubiquinone in the cytosol. r0439YCM606R02161, no gene assigned.
- ADP + phosphate + PO ratio -> H2O + ATP in the cytosol. r0226YCM606R00086, encoded by CAALFM_C406230CA.
- H2O2 + L-ascorbate -> 2 H2O + L-dehydro-ascorbate in the cytosol. L-ascorbate:hydrogen-peroxide oxidoreductase, no gene assigned.
- H2O + L-ascorbate <-> 2-keto-L-gulonate in the cytosol. RXN12108MetaCyc, no gene assigned.
- H2O2 + L-ascorbate <-> 2 H2O + monodehydroascorbate in the cytosol. L-ascorbate peroxidase, no gene assigned.
- 2 monodehydroascorbate -> L-ascorbate + L-dehydro-ascorbate in the cytosol. rxn02280, no gene assigned.
- ATP + beta-D-Fructose -> ADP + beta-D-fructofuranose 6-phosphate in the cytosol. r549iLC915R00867, encoded by HXK2 [CAALFM_CR04510WA].
- phosphate + maltotetraose -> alpha-D-glucose 1-phosphate + maltotriose in the cytosol. r380AORYZAE, encoded by GPH1 [CAALFM_C700930WA].
- H2O + maltotriose -> maltose + alpha-D-glucose in the cytosol. r381AORYZAE, encoded by GCA1 [CAALFM_C110290WA] or GCA2 [CAALFM_C110550CA].
- H2O + maltose -> 2 alpha-D-glucose in the cytosol. R212ANIGERR00028, encoded by GCA1 [CAALFM_C110290WA] or GCA2 [CAALFM_C110550CA].
- NADPH + D-glucose 6-phosphate -> NADP(+) + D-Sorbitol 6-phosphate in the cytosol. D-Sorbitol 6-phosphate:NADP+ 1-oxidoreductase, no gene assigned.
- UDP-glucose + brassicasterol <-> UDP + 3-O-beta-D-glucosyl-brassicasterol in the cytosol. brassicasterol glucosyltransferase, encoded by UGT51C1 [CAALFM_CR02160WA].
- UDP-glucose + delphinidin <-> UDP + delphinidin-3-O-beta-D-glucoside in the cytosol. UDP-glucose:anthocyanidin 3-O-D-glucosyltransferase, no gene assigned.
- malonyl-CoA + delphinidin-3-O-beta-D-glucoside <-> CoA + delphinidin 3-O-(6''-O-malonyl)-beta-glucoside in the cytosol. malonyl-CoA:anthocyanidin-3-O-beta-D-glucoside 6''-O-malonyltransferase, no gene assigned.
- UDP-glucose + cyanidin <-> UDP + cyanidin 5-O-beta-D-glucoside in the cytosol. UDP-D-glucose:cyanidin 5-O-beta-D-glucosyltransferase, no gene assigned.
- 13 H2O + 7 cyanidin <-> 5 cyanidin 5-O-beta-D-glucoside in the cytosol. rxn07698, encoded by XOG1 [CAALFM_C102990CA] or PHR3 [CAALFM_C400090WA] or ALG9 [CAALFM_C107250CA] or ECM39 [CAALFM_C702970WA] or ALG6 [CAALFM_CR06900CA] or BMT1 [CAALFM_C307180CA] or BMT4 [CAALFM_C603250WA] or BMT5 [CAALFM_C201560WA] or BMT8 [CAALFM_C203600WA] or BMT9 [CAALFM_C401170CA] or BMT3 [CAALFM_CR00740CA] or BMT6 [CAALFM_C603160CA] or PGA4 [CAALFM_C505390CA] or MNT4 [CAALFM_CR04800WA] or MNN23 [CAALFM_C110070CA] or MNN22 [CAALFM_C404770CA] or CAALFM_C402100CA or CAALFM_C505040WA or CAALFM_C205050CA or CAALFM_C104280CA or MNN24 [CAALFM_C201300CA] or MNT3 [CAALFM_CR05290WA] or MNN13 [CAALFM_C502570WA] or MNT1 [CAALFM_C301810CA] or MNN26 [CAALFM_C703600WA] or MNN21 [CAALFM_CR05300CA] or MNT2 [CAALFM_C301830CA] or BMT7 [CAALFM_C303450CA] or RHD1 [CAALFM_C105000WA] or MNN12 [CAALFM_C110300WA] or MNN14 [CAALFM_C305610WA] or MNN2 [CAALFM_C110720CA] or PGA5 [CAALFM_C102360CA] or MNN1 [CAALFM_C502630CA] or MNN15 [CAALFM_C104900WA] or SMP3 [CAALFM_C203070CA].
- UDP-glucose + glycogenin <-> UDP + alpha-D-Glucosylglycogenin in the cytosol. UDP-alpha-D-glucose:glycogenin alpha-D-glucosyltransferase, no gene assigned.
- UDP-glucose + oleanolate 3-beta-D-glucuronoside-(3,1)-galactoside <-> UDP + oleanolate-3-beta-D-glucuronoside-(3,1)-galactoside-(4,1)-glucoside in the cytosol. RXN9008MetaCyc, no gene assigned.
- UDP-glucose + galactosyl-(glucosyl)2-(heptosyl)3-Kdo2-lipid A-bisphosphate <-> UDP + galactosyl-(glucosyl)3-(heptosyl)3-Kdo2-lipid A-bisphosphate in the cytosol. lipopolysaccharide glucosyltransferase, no gene assigned.
- UDP-glucose + naringenin <-> UDP + prunin in the cytosol. UDPglucose:flavanone 7-O-beta-D-glucosyltransferase, no gene assigned.
- UDP-L-rhamnose + prunin <-> UDP + naringin in the cytosol. UDP-L-rhamnose:flavanone-7-O-glucoside 2''-O-alpha-L-rhamnosyltransferase, no gene assigned.
- H2O + 4 UDP-glucose -> 4 UDP + glycogen in the cytosol. r0510YCM606, encoded by GSY1 [CAALFM_CR00780CA].
- UDP-glucose + luteolin <-> UDP + luteolin 7-O-glucoside in the cytosol. UDPglucose:5,7,3',4'-tetrahydroxyflavone 7-O-beta-D-glucosyltransferase, no gene assigned.
- UDP-L-rhamnose + luteolin 7-O-glucoside <-> UDP + luteolin 7-O-neohesperidoside in the cytosol. UDP-L-rhamnose:luteolin-7-O-beta-D-glucoside 2''-O-alpha-L-rhamnosyltransferase, no gene assigned.
- UDP-glucose + apigenin <-> UDP + 7-O-beta-D-glucosyl-apigenin in the cytosol. UDPglucose:5,7,3',4'-tetrahydroxyflavone 7-O-beta-D-glucosyltransferase, no gene assigned.
- UDP-L-rhamnose + 7-O-beta-D-glucosyl-apigenin <-> UDP + apigenin 7-O-neohesperidoside in the cytosol. UDP-L-rhamnose:apigenin 7-O-beta-D-glucoside 2''-O-beta-L-rhamnosyltransferase, no gene assigned.
- H2O + 3 UDP-glucose -> 3 UDP + 1,3-beta-D-Glucan in the cytosol. r0005YCM606R03118, encoded by GSC1 [CAALFM_C102420CA] or GSL1 [CAALFM_C105600WA] or GSL2 [CAALFM_CR00850CA].
- 2 H2O + 1,3-beta-D-Glucan -> 3 D-glucose in the cytosol. r0370YCM606R00308, encoded by XOG1 [CAALFM_C102990CA] or BGL2 [CAALFM_C402250CA] or EXG2 [CAALFM_C102630CA].
- H2O + UDP-glucose -> alpha-D-glucose 1-phosphate + UMP in the cytosol. r836iLC915R00287, encoded by HAM1 [CAALFM_C503860WA].
- 13 UDP-glucose + 6 2,3-Dihydroflavone <-> 13 H2O + 13 UDP + 8 Flavanone 7-O-beta-D-glucoside in the cytosol. UDP-glucose:flavanone 7-O-beta-D-glucosyltransferase, no gene assigned.
- UDP-L-rhamnose + Flavanone 7-O-beta-D-glucoside <-> UDP + Flavanone 7-O-[alpha-L-rhamnosyl-(1->2)-beta-D-glucoside] in the cytosol. UDP-L-rhamnose:flavanone-7-O-glucoside, no gene assigned.
- UDP-glucose + Sterol <-> UDP + Sterol 3-beta-D-glucoside in the cytosol. r458iLC915R02113, encoded by UGT51C1 [CAALFM_CR02160WA].
- alpha-D-galactose 1-phosphate + dTTP <-> diphosphate + dTDP-D-galactose in the cytosol. dTTP:alpha-D-galactose-1-phosphate thymidylyltransferase, no gene assigned.
- dTDP-alpha-D-glucose <-> dTDP-D-galactose in the cytosol. dTDPglucose 4-epimerase, encoded by GAL10 [CAALFM_C102150WA].
- NADH + D-galactose -> NAD(+) + galactitol in the cytosol. galactitol:NAD+ 1-oxidoreductase, no gene assigned.
- H2O + GA1 <-> D-galactose + GA2 in the cytosol. Gal-beta1->3GalNAc-beta1->4Gal-beta1->4Glc-beta1->1'Cer galactohydrolase, no gene assigned.
- NADPH + D-galactose -> NADP(+) + galactitol in the cytosol. R178ANIGERR01095, no gene assigned.
- H2O + D-Galactosyl-1,3-beta-N-acetyl-D-galactosaminyl-(N-acetylneuraminyl)-D-galactosyl-D-glucosyl-N-acylsphingosine <-> D-galactose + GalNAc-beta1->4(Neu5Ac-alpha2->3)Gal-beta1->4Glc-beta1->1'Cer in the cytosol. D-Galactosyl-N-acetyl-D-galactosaminyl-(N-acetylneuraminyl)-D- galactosyl-D-glucosylceramide galactohydrolase, no gene assigned.
- D-galactose <-> beta-D-galactose in the cytosol. R4ANIGER, encoded by GAL10 [CAALFM_C102150WA].
- 2 H2O + XLLG xyloglucan oligosaccharide <-> 2 beta-D-galactose + XXXG xyloglucan oligosaccharide in the cytosol. XLLG xyloglucan oligosaccharide beta-galactosidase, no gene assigned.
- H2O + XLXG xyloglucan oligosaccharide <-> beta-D-galactose + XXXG xyloglucan oligosaccharide in the cytosol. XLXG xyloglucan oligosaccharide beta-galactosidase, no gene assigned.
- beta-D-galactose <-> alpha-D-galactose in the cytosol. galactose-1-epimerase, encoded by GAL10 [CAALFM_C102150WA].
- ATP + alpha-D-galactose -> ADP + alpha-D-galactose 1-phosphate in the cytosol. GALACTOKINRXNMetaCyc, encoded by GAL1 [CAALFM_C102130CA].
- H2O + XXLG xyloglucan oligosaccharide <-> beta-D-galactose + XXXG xyloglucan oligosaccharide in the cytosol. XXLG xyloglucan oligosaccharide beta-galactosidase, no gene assigned.
- H2O + GalNAc-beta1->4(Neu5Ac-alpha2->3)Gal-beta1->4Glc-beta1->1'Cer <-> N-acetyl-alpha-D-galactosamine + alpha-N-Acetylneuraminyl-2,3-beta-D-galactosyl-1,4-beta-D-glucosylceramide in the cytosol. N-Acetyl-D-galactosaminyl-(N-acetylneuraminyl)-D-galactosyl-D- glucosylceramide N-acetylhexosaminohydrolase, encoded by HEX1 [CAALFM_C503610WA].
- H2O + GA2 <-> N-acetyl-alpha-D-galactosamine + beta-D-Galactosyl-(1->4)-beta-D-glucosyl-(1<->1)-ceramide in the cytosol. beta-D-Galactosyl-1,4-beta-D-glucosylceramide, encoded by HEX1 [CAALFM_C503610WA].
- N-acetylneuraminate + beta-D-Galactosyl-(1->4)-beta-D-glucosyl-(1<->1)-ceramide <-> H2O + alpha-N-Acetylneuraminyl-2,3-beta-D-galactosyl-1,4-beta-D-glucosylceramide in the cytosol. rxn06394, no gene assigned.
- H2O + Ceramide 1-phosphate <-> phosphate + N-Acylsphingosine in the cytosol. 3-sn-phosphatidate phosphohydrolase, encoded by DPP1 [CAALFM_C111470CA] or DPP2 [CAALFM_C111640CA] or SMP2 [CAALFM_C201550WA] or DPP3 [CAALFM_C702500CA] or CAALFM_C101400CA or ISN1 [CAALFM_C101650WA] or SAC1 [CAALFM_C109990WA] or CAALFM_C303860WA or CAALFM_C400880WA or CAALFM_C504360CA or CAALFM_C603040CA.
- H2O + Sphingomyelin <-> N-Acylsphingosine + choline phosphate in the cytosol. Sphingomyelin cholinephosphohydrolase, encoded by ISC1 [CAALFM_CR05830CA].
- acyl-CoA + malonyl-CoA <-> CoA + CO2 + 3-Oxoacyl-CoA in the cytosol. acyl-CoA:malonyl-CoA C-acyltransferase (decarboxylating), encoded by CAALFM_C305280CA or FEN1 [CAALFM_C112790CA] or FEN12 [CAALFM_C203230CA].
- acyl-CoA + 1-Alkyl-2-lyso-sn-glycero-3-phosphocholine <-> CoA + 1-Organyl-2-acyl-sn-glycero-3-phosphocholine in the cytosol. Acyl-CoA:1-alkyl-sn-glycero-3-phosphocholine O-acyltransferase, no gene assigned.
- CDP-choline + 1-Alkyl-2-acylglycerol <-> CMP + 1-Organyl-2-acyl-sn-glycero-3-phosphocholine in the cytosol. rxn07266, no gene assigned.
- H2O + 1-Organyl-2-acyl-sn-glycero-3-phosphocholine <-> Carboxylate + 1-Alkyl-2-lyso-sn-glycero-3-phosphocholine in the cytosol. plasmanylcholine 2-acylhydrolase, encoded by CAALFM_C300400CA.
- acyl-CoA + Sphingosyl-phosphocholine <-> CoA + Sphingomyelin in the cytosol. Acyl-CoA:sphingosine N-acyltransferase, encoded by (LAC1 [CAALFM_C305730CA] and LIP1 [CAALFM_C109580CA]) or (LAG1 [CAALFM_CR01060WA] and LIP1 [CAALFM_C109580CA]).
- CoA + Phosphatidylethanolamine <-> acyl-CoA + 1-Acyl-sn-glycero-3-phosphoethanolamine in the cytosol. Acyl-CoA:1-acyl-sn-glycero-3-phosphoethanolamine O-acyltransferase, no gene assigned.
- acyl-CoA + 1-Alkyl-sn-glycero-3-phosphate <-> CoA + 2-Acyl-1-alkyl-sn-glycero-3-phosphate in the cytosol. Acyl-CoA:1-alkyl-sn-glycero-3-phosphate 2-O-acyltransferase, encoded by CAALFM_CR04240CA.
- H2O + 2-Acyl-1-alkyl-sn-glycero-3-phosphate <-> phosphate + 1-Alkyl-2-acylglycerol in the cytosol. 1-Alkyl-2-acyl-sn-glycero-3-phosphate phosphohydrolase, encoded by DPP1 [CAALFM_C111470CA] or DPP2 [CAALFM_C111640CA] or SMP2 [CAALFM_C201550WA] or DPP3 [CAALFM_C702500CA].
- acyl-CoA + Glycerone phosphate <-> CoA + Acylglycerone phosphate in the cytosol. Acyl-CoA:glycerone-phosphate O-acyltransferase, encoded by SCT2 [CAALFM_C202890WA] or SCT1 [CAALFM_C300820WA].
- NADPH + Acylglycerone phosphate -> NADP(+) + 1-acyl-sn-glycerol 3-phosphate in the cytosol. ry186YCM606, encoded by AYR1 [CAALFM_C300900CA] or AYR2 [CAALFM_C603270CA].
- 2 B00002 + 2 H2O + 2,3-Dehydroacyl-CoA + 3 1-acyl-sn-glycerol 3-phosphate <-> CoA + 3 phosphatidate in the cytosol. 2,3-Dehydroacyl-CoA:1-acyl-sn-glycerol-3-phosphate 2-O-acyltransferase, encoded by SLC1 [CAALFM_C302600CA].
- CTP + phosphatidate <-> diphosphate + CDP-diacylglycerol in the cytosol. ry294YCM606, encoded by CDS1 [CAALFM_C504100WA].
- CTP + 1,2-diacyl-sn-glycerol 3-phosphate(2-) <-> diphosphate + CDP-diacylglycerol in the cytosol. CDPDIGLYSYNRXNMetaCyc, encoded by CDS1 [CAALFM_C504100WA].
- CDP-diacylglycerol + phosphatidylglycerol -> CMP + cardiolipin in the cytosol. ry410YCM606, encoded by CAALFM_C100100CA.
- Monolysocardiolipin + phosphatidylcholine <-> 1-acylglycerophosphocholine + cardiolipin in the cytosol. ry482YCM606, no gene assigned.
- H2O + 1-acylglycerophosphocholine -> fatty acid + sn-glycero-3-phosphocholine in the cytosol. 1-Acyl-sn-glycero-3-phosphocholine acylhydrolase, encoded by PLB5 [CAALFM_C108230CA] or SPO1 [CAALFM_C501570CA] or PLB2 [CAALFM_C602000WA] or PLB3 [CAALFM_CR09690CA] or PLB4.5 [CAALFM_C201380WA] or CAALFM_CR08300CA or PLB1 [CAALFM_C601990WA].
- myo-inositol + CDP-diacylglycerol -> CMP + 1-phosphatidyl-1D-myo-inositol in the cytosol. ry316YCM606, encoded by CAALFM_C405210WA.
- ATP + 1-phosphatidyl-1D-myo-inositol -> ADP + 1-phosphatidyl-1D-myo-inositol 4-phosphate in the cytosol. ry682YCM606, encoded by PIKA [CAALFM_C501760CA] or C5_01765C_B.
- ATP + 1-phosphatidyl-1D-myo-inositol 4-phosphate -> ADP + 1-phosphatidyl-1D-myo-inositol 4,5-bisphosphate in the cytosol. ry722YCM606, encoded by MSS4 [CAALFM_C301160WA].
- H2O + 1-phosphatidyl-1D-myo-inositol 4,5-bisphosphate -> 1,2-Diacyl-sn-glycerol + 1D-myo-inositol 1,4,5-trisphosphate in the cytosol. r738iLC915R03435, encoded by PLC1 [CAALFM_C703710CA].
- 1,2-Diacyl-sn-glycerol + phospholipids <-> Triacylglycerol + Lysophospholipid in the cytosol. Phospholipid:1,2-diacyl-sn-glycerol O-acyltransferase, encoded by LRO1 [CAALFM_C100870WA].
- ATP + D-myo-inositol (4,5)-bisphosphate <-> ADP + 1D-myo-inositol 1,4,5-trisphosphate in the cytosol. RXN10948MetaCyc, encoded by IPK2 [CAALFM_C209730CA].
- H2O + 1D-myo-inositol 1,4,5-trisphosphate -> phosphate + 1D-myo-Inositol 1,4-bisphosphate in the cytosol. r204AORYZAER03394, no gene assigned.
- 2 H2O + 1D-myo-Inositol 1,4-bisphosphate -> 2 phosphate + myo-inositol in the cytosol. r205AORYZAE, no gene assigned.
- H2O + 1D-myo-Inositol 1,4-bisphosphate <-> phosphate + myo-Inositol 4-phosphate in the cytosol. r731iLC915R03393, no gene assigned.
- 2 ATP + 1D-myo-inositol 1,4,5-trisphosphate -> 2 ADP + D-myo-inositol (1,3,4,5,6)-pentakisphosphate in the cytosol. ATP:1D-myo-inositol-1,4,5-trisphosphate 3,6-phosphotransferase, encoded by IPK2 [CAALFM_C209730CA].
- H2O + D-myo-inositol (1,3,4,5,6)-pentakisphosphate -> phosphate + 1D-myo-inositol 1,4,5,6-tetrakisphosphate in the cytosol. inositol-1,3,4,5,6-pentakisphosphate 3-phosphatase, no gene assigned.
- H2O + 1D-myo-inositol 1,4,5,6-tetrakisphosphate -> phosphate + 1D-myo-inositol 1,4,5-trisphosphate in the cytosol. inositol-1,4,5,6-tetrakisphosphate 6-phosphatase, no gene assigned.
- ATP + 1D-myo-inositol 1,4,5-trisphosphate -> ADP + 1D-myo-inositol 1,3,4,5-tetrakisphosphate in the cytosol. r0575YCM606R03433, no gene assigned.
- ATP + 1D-myo-inositol 1,3,4,5-tetrakisphosphate -> ADP + D-myo-inositol (1,3,4,5,6)-pentakisphosphate in the cytosol. r0572YCM606, encoded by IPK2 [CAALFM_C209730CA].
- ATP + D-myo-inositol (1,3,4,5,6)-pentakisphosphate -> ADP + myo-inositol hexakisphosphate in the cytosol. r0571YCM606R05202, encoded by IPK1 [CAALFM_C403330WA].
- ATP + myo-inositol hexakisphosphate -> ADP + 3-diphospho-1D-myo-inositol (1,2,4,5,6)pentakisphosphate in the cytosol. inositol hexakisphosphate 3-kinase, encoded by AFL1 [CAALFM_C500180WA].
- ATP + 3-diphospho-1D-myo-inositol (1,2,4,5,6)pentakisphosphate -> ADP + 3,5-bisdiphosphoinositol-1D-myo-inositol (2,3,4,6)tetrakisphosphate in the cytosol. 3-diphosphoinositol pentakisphosphate 5-kinase, encoded by AFL1 [CAALFM_C500180WA].
- H2O + 3,5-bisdiphosphoinositol-1D-myo-inositol (2,3,4,6)tetrakisphosphate -> phosphate + 3-diphospho-1D-myo-inositol (1,2,4,5,6)pentakisphosphate in the cytosol. 3,5-bisdiphosphoinositol tetrakisphosphate phosphohydrolase, no gene assigned.
- H2O + 3-diphospho-1D-myo-inositol (1,2,4,5,6)pentakisphosphate -> phosphate + myo-inositol hexakisphosphate in the cytosol. 3-diphosphoinositol pentakisphosphate phosphohydrolase, no gene assigned.
- ATP + myo-inositol hexakisphosphate -> ADP + 5-diphospho-1D-myo-inositol (1,2,3,4,6)pentakisphosphate in the cytosol. r0083YCM606R09087, encoded by AFL1 [CAALFM_C500180WA].
- H2O + 5-diphospho-1D-myo-inositol (1,2,3,4,6)pentakisphosphate -> phosphate + myo-inositol hexakisphosphate in the cytosol. r0082YCM606R05779, no gene assigned.
- H2O + 4-diphospho-1D-myo-inositol pentakisphosphate <-> phosphate + myo-inositol hexakisphosphate in the cytosol. r0073YCM606R05779, no gene assigned.
- H2O + 6-diphospho-1D-myo-inositol pentakisphosphate <-> phosphate + myo-inositol hexakisphosphate in the cytosol. r0092YCM606R05779, no gene assigned.
- ATP + myo-inositol hexakisphosphate -> ADP + 1-Diphosinositol pentakisphosphate in the cytosol. ATP:1D-myo-inositol-hexakisphosphate phosphotransferase, encoded by AFL1 [CAALFM_C500180WA].
- ATP + 1-Diphosinositol pentakisphosphate -> ADP + 1,5-bisdiphosphoinositol-1D-myo-inositol (2,3,4,6)tetrakisphosphate in the cytosol. 1-diphosphoinositol pentakisphosphate 5-kinase, encoded by AFL1 [CAALFM_C500180WA].
- H2O + 1,5-bisdiphosphoinositol-1D-myo-inositol (2,3,4,6)tetrakisphosphate -> phosphate + 5-diphospho-1D-myo-inositol (1,2,3,4,6)pentakisphosphate in the cytosol. bis(diphospho)inositol tetrakisphosphate phosphohydrolase, no gene assigned.
- ATP + 5-diphospho-1D-myo-inositol (1,2,3,4,6)pentakisphosphate -> ADP + 3,5-bisdiphosphoinositol-1D-myo-inositol (2,3,4,6)tetrakisphosphate in the cytosol. 5-diphosphoinositol-pentakisphosphate 3-kinase, encoded by AFL1 [CAALFM_C500180WA].
- ATP + 5-diphospho-1D-myo-inositol (1,2,3,4,6)pentakisphosphate -> ADP + 1,5-bisdiphosphoinositol-1D-myo-inositol (2,3,4,6)tetrakisphosphate in the cytosol. N24674644624RXNMetaCyc, encoded by AFL1 [CAALFM_C500180WA].
- phosphate + 1-Diphosinositol pentakisphosphate -> H2O + 1,5-bisdiphosphoinositol-1D-myo-inositol (2,3,4,6)tetrakisphosphate in the cytosol. RXN10975MetaCyc, no gene assigned.
- H2O + 1-Diphosinositol pentakisphosphate -> phosphate + myo-inositol hexakisphosphate in the cytosol. RXN10977MetaCyc, no gene assigned.
- H2O + 1D-myo-inositol 1,3,4,5-tetrakisphosphate -> phosphate + D-myo-inositol (1,3,4)-trisphosphate in the cytosol. D-myo-Inositol 1,3,4,5-tetrakisphosphate 5-phosphohydrolase, no gene assigned.
- H2O + D-myo-inositol (1,3,4)-trisphosphate -> phosphate + D-myo-inositol (3,4)-bisphosphate in the cytosol. D-myo-Inositol 1,3,4-trisphosphate 1-phosphohydrolase, no gene assigned.
- H2O + D-myo-inositol (1,3,4)-trisphosphate <-> phosphate + D-myo-inositol (1,3)-bisphosphate in the cytosol. inositol-1,3,4-trisphosphate 4-phosphatase, no gene assigned.
- H2O + D-myo-inositol (1,3)-bisphosphate -> phosphate + 1D-myo-inositol 1-phosphate in the cytosol. D-myo-Inositol-1,3-bisphosphate 3-phosphohydrolase, encoded by CAALFM_C108860CA.
- ATP + 1D-myo-inositol 1,4,5-trisphosphate -> ADP + 1D-myo-inositol 1,4,5,6-tetrakisphosphate in the cytosol. r0574YCM606R05800, encoded by IPK2 [CAALFM_C209730CA].
- ATP + 1D-myo-inositol 1,4,5,6-tetrakisphosphate -> ADP + D-myo-inositol (1,3,4,5,6)-pentakisphosphate in the cytosol. r0573YCM606R05801, encoded by IPK2 [CAALFM_C209730CA].
- H2O + 1-phosphatidyl-1D-myo-inositol 4,5-bisphosphate -> phosphate + 1-phosphatidyl-1D-myo-inositol 4-phosphate in the cytosol. ry1054YCM606, encoded by CAALFM_C101400CA or ISN1 [CAALFM_C101650WA] or SAC1 [CAALFM_C109990WA] or CAALFM_C303860WA or CAALFM_C400880WA or CAALFM_C504360CA or CAALFM_C603040CA.
- H2O + 1-phosphatidyl-1D-myo-inositol 4-phosphate -> phosphate + 1-phosphatidyl-1D-myo-inositol in the cytosol. ry1006YCM606, encoded by CAALFM_C101400CA or ISN1 [CAALFM_C101650WA] or SAC1 [CAALFM_C109990WA] or CAALFM_C303860WA or CAALFM_C400880WA or CAALFM_C504360CA or CAALFM_C603040CA.
- 1-phosphatidyl-1D-myo-inositol + ceramide-2 (C26) -> Diacylglycerol + inositol-P-ceramide B (C26) in the cytosol. ry1330YCM606, encoded by AUR1 [CAALFM_C501240WA] or GPI7 [CAALFM_C105070CA] or MCD4 [CAALFM_C112200WA].
- Diacylglycerol + Phosphatidylserine -> Triacylglycerol + lysophosphatidylserine in the cytosol. r1647AORYZAE, encoded by LRO1 [CAALFM_C100870WA].
- Diacylglycerol + CMP-2-trimethylaminoethylphosphonate <-> CMP + Diacylglyceryl-2-trimethylaminoethylphosphonate in the cytosol. CMP-N-trimethyl-2-aminoethylphosphonate:1,2-diacylglycerol cholinephosphotransferase, no gene assigned.
- 4 Diacylglycerol -> 7 B00002 + 14 H2O + palmitoleate + 1-monoglycerides in the cytosol. ry1158YCM606, encoded by LIP10 [CAALFM_C109590CA] or LIP7 [CAALFM_CR09220CA] or LIP5 [CAALFM_C702830CA] or LIP8 [CAALFM_C703300CA] or LIP9 [CAALFM_C702880CA] or LIP4 [CAALFM_C604490WA] or LIP6 [CAALFM_C109600CA] or ATG15 [CAALFM_C601740CA].
- 4 B00002 + 3 Malonyl-[acyl-carrier protein] + 2 Acetyl-[acyl-carrier protein] -> H2O + CO2 + Acyl-carrier protein + 4 3-oxoacyl-[acp] in the cytosol. r1188AORYZAE, encoded by FAS2 [CAALFM_C304830CA].
- 2 B00002 + 2 H2O + 3 sn-glycerol 3-phosphate + 2,3-Dehydroacyl-CoA -> CoA + 3 1-acyl-sn-glycerol 3-phosphate in the cytosol. 2,3-Dehydroacyl-CoA:sn-glycerol-3-phosphate O-acyltransferase, encoded by SCT2 [CAALFM_C202890WA] or SCT1 [CAALFM_C300820WA].
- 2 B00002 + 2 H2O + 3 sn-glycerol 3-phosphate + Acyl-[acp] -> Acyl-carrier protein + 3 1-acyl-sn-glycerol 3-phosphate in the cytosol. acyl-ACP:sn-glycerol-3-phosphate 1-O-acyltransferase, encoded by SCT2 [CAALFM_C202890WA] or SCT1 [CAALFM_C300820WA].
- 7 1-monoglycerides -> 7 B00002 + 14 H2O + 4 glycerol + palmitoleate in the cytosol. ry1171YCM606, encoded by CAALFM_C109980CA or CAALFM_C702140WA.
- Diacylglycerol + CMP-2-aminoethylphosphonate <-> CMP + Diacylglyceryl-2-aminoethylphosphonate in the cytosol. CMP-2-aminoethylphosphonate:1,2-diacylglycerol ethanolaminephosphotransferase, encoded by CAALFM_C702690CA.
- GDP-mannose + inositol-P-ceramide B (C26) -> GDP + mannosylinositol phosphorylceramide B (C26) in the cytosol. r0752YCM606, encoded by AUR1 [CAALFM_C501240WA] or GPI7 [CAALFM_C105070CA] or MCD4 [CAALFM_C112200WA].
- H2O + mannosylinositol phosphorylceramide B (C26) -> ceramide-2 (C26) + mannose-1D-myo-inositol 1-phosphate in the cytosol. r0601YCM606, encoded by PDE2 [CAALFM_C102840WA].
- H2O + ceramide-2 (C26) -> phytosphingosine + cerotate in the cytosol. r0343YCM606, encoded by SIR2 [CAALFM_C201330CA] or HST1 [CAALFM_C109050WA] or HST3 [CAALFM_C501340WA] or HST2 [CAALFM_CR01800CA] or CAALFM_C102740CA.
- phytosphingosine + hexacosanoyl-CoA -> CoA + ceramide-2 (C26) in the cytosol. r0266YCM606R06527, encoded by (LAC1 [CAALFM_C305730CA] and LIP1 [CAALFM_C109580CA]) or (LAG1 [CAALFM_CR01060WA] and LIP1 [CAALFM_C109580CA]).
- ATP + phytosphingosine -> ADP + phytosphingosine 1-phosphate in the cytosol. r1006YCM606, encoded by LCB4 [CAALFM_C112080WA].
- phytosphingosine 1-phosphate -> H2O + Ethanolamine phosphate + hexadecanal in the cytosol. r1572AORYZAE, encoded by CAALFM_C303680WA.
- phytosphingosine 1-phosphate -> Ethanolamine phosphate + 2-hydroxyhexadecanal in the cytosol. r0921YCM606, encoded by CAALFM_C303680WA.
- ATP + CoA + cerotate <-> diphosphate + AMP + hexacosanoyl-CoA in the cytosol. ry74YCM606, encoded by FAA2-1 [CAALFM_C206070WA] or FAA21 [CAALFM_C302810CA] or FAA2 [CAALFM_C305980CA] or FAA2-3 [CAALFM_C704180WA] or FAA4 [CAALFM_CR10160WA].
- oxygen + hexacosanoyl-CoA -> H2O2 + trans-hexacos-2-enoyl-CoA in the cytosol. r0122YCM606, encoded by PXP2 [CAALFM_C301930WA] or POX1-3 [CAALFM_C301960CA] or POX1 [CAALFM_C603560WA].
- NADPH + trans-hexacos-2-enoyl-CoA -> NADP(+) + hexacosanoyl-CoA in the cytosol. ry43YCM606, encoded by CAALFM_C101050CA.
- (S)-3-hydroxyhexacosanoyl-CoA <-> H2O + trans-hexacos-2-enoyl-CoA in the cytosol. ry36YCM606, encoded by CAALFM_C703050WA or CAALFM_C703040WA or CAALFM_CR05140WA.
- UDP-N-acetyl-D-glucosamine + 1-phosphatidyl-1D-myo-inositol <-> UDP + N-Acetyl-D-glucosaminylphosphatidylinositol in the cytosol. r460iLC915R02654, encoded by SPT14 [CAALFM_CR04040CA].
- ATP + 1-phosphatidyl-1D-myo-inositol -> ADP + 1-phosphatidyl-1D-myo-inositol 3-phosphate in the cytosol. ry714YCM606, encoded by KIN2 [CAALFM_CR00260WA] or CAALFM_C110950CA or VPS34 [CAALFM_C106680WA] or CAALFM_C108540CA or CAALFM_C106360WA or TOR1 [CAALFM_C207330WA] or SNF1 [CAALFM_C501320WA] or CBK1 [CAALFM_C110380CA] or ATG1 [CAALFM_C404450CA] or TEL1 [CAALFM_C603010WA] or MEC1 [CAALFM_C504060CA] or CAALFM_C502440CA or SWE1 [CAALFM_C110010CA] or GIN4 [CAALFM_C111400CA] or PKH2 [CAALFM_C112410CA] or HSL1 [CAALFM_C502840CA] or IPL1 [CAALFM_C602320CA] or DBF2 [CAALFM_C206670CA] or SCH9 [CAALFM_C203940CA] or PRK1 [CAALFM_CR02040WA] or CLA4 [CAALFM_C110210CA] or CST20 [CAALFM_C502340CA].
- H2O + 1-phosphatidyl-1D-myo-inositol 3-phosphate -> phosphate + 1-phosphatidyl-1D-myo-inositol in the cytosol. ry974YCM606, encoded by CAALFM_C101400CA or ISN1 [CAALFM_C101650WA] or SAC1 [CAALFM_C109990WA] or CAALFM_C303860WA or CAALFM_C400880WA or CAALFM_C504360CA or CAALFM_C603040CA.
- ATP + 1-phosphatidyl-1D-myo-inositol 3-phosphate -> ADP + 1-phosphatidyl-1D-myo-inositol 3,5-bisphosphate in the cytosol. ry738YCM606, encoded by FAB1 [CAALFM_C201990CA].
- H2O + 1-phosphatidyl-1D-myo-inositol 3,5-bisphosphate -> phosphate + 1-phosphatidyl-1D-myo-inositol 3-phosphate in the cytosol. ry1038YCM606, encoded by CAALFM_C101400CA or ISN1 [CAALFM_C101650WA] or SAC1 [CAALFM_C109990WA] or CAALFM_C303860WA or CAALFM_C400880WA or CAALFM_C504360CA or CAALFM_C603040CA.
- H2O + 1,2-Diacyl-sn-glycero-3-phospho-(1'-myo-inositol-3',4'-bisphosphate) <-> phosphate + 1-phosphatidyl-1D-myo-inositol 4-phosphate in the cytosol. 1-Phosphatidyl-1D-myo-inositol 3,4-bisphosphate 3-phosphohydrolase, encoded by CAALFM_C108860CA.
- sn-glycerol 3-phosphate + CDP-diacylglycerol -> CMP + Phosphatidylglycerophosphate in the cytosol. ry398YCM606, encoded by PEL1 [CAALFM_C700470CA].
- H2O + Phosphatidylglycerophosphate -> phosphate + phosphatidylglycerol in the cytosol. ry404YCM606, encoded by CAALFM_C601340CA.
- acyl-CoA + cholesterol <-> CoA + Cholesterol ester in the cytosol. Acyl-CoA:cholesterol O-acyltransferase, encoded by ARE2 [CAALFM_C206940CA].
- H2O + Cholesterol ester -> fatty acid + cholesterol in the cytosol. cholesterol ester acylhydrolase, encoded by TGL99 [CAALFM_C113510CA] or CAALFM_C200740CA or CAALFM_C300400CA.
- H2O + Phosphatidylethanolamine -> fatty acid + 2-Acyl-sn-glycero-3-phosphoethanolamine in the cytosol. phosphatidylethanolamine 1-acylhydrolase, no gene assigned.
- H2O + 2-Acyl-sn-glycero-3-phosphoethanolamine -> fatty acid + sn-glycero-3-Phosphoethanolamine in the cytosol. L-2-Lysophosphatidylethanolamine aldehydohydrolase, encoded by PLB5 [CAALFM_C108230CA] or SPO1 [CAALFM_C501570CA] or PLB2 [CAALFM_C602000WA] or PLB3 [CAALFM_CR09690CA] or PLB4.5 [CAALFM_C201380WA] or CAALFM_CR08300CA or PLB1 [CAALFM_C601990WA].
- H2O + stearoyl-CoA -> CoA + stearate in the cytosol. r0849YCM606R08174, no gene assigned.
- 2 NADH + malonyl-CoA + stearoyl-CoA -> H2O + 2 NAD(+) + CoA + CO2 + Eicosanoyl-CoA in the cytosol. Stearoyl-CoA:malonyl-CoA C-acyltransferase (decarboxylating, oxoacyl- and enoyl-reducing), no gene assigned.
- oxygen + Eicosanoyl-CoA -> H2O2 + trans-icos-2-enoyl-coa in the cytosol. ry101YCM606, encoded by PXP2 [CAALFM_C301930WA] or POX1-3 [CAALFM_C301960CA] or POX1 [CAALFM_C603560WA].